SNX12
Organism: Homo sapiens
Identifier: Q9UMY4
Protein name: Sorting nexin-12

Regulation collected from pathway and interaction resources:
- Binding partners, no direction known: ABL1 [DOMINO, SPIKE; PMID 17474147]; FYN [DOMINO, SPIKE; PMID 17474147]; NCK1 [DOMINO, SPIKE; PMID 17474147]

Intercellular roles and location: intracellular